A KEGG ortholog group

## Pathways
- Mitophagy - animal (map04137)

## Functional classification
- KEGG Orthology (KO) > Brite Hierarchies > Protein families: genetic information processing > Mitochondrial biogenesis
- KEGG Orthology (KO) > Brite Hierarchies > Protein families: signaling and cellular processes > Transporters
- Mitochondrial biogenesis > Mitochondrial protein import machinery > Outer membrane > Transporter outer membrane (TOM) complex
- Transporters > Other transporters > Primary active transporters

Name of this ortholog: mitochondrial import receptor subunit TOM70
KEGG ortholog K17768
Symbol: TOM70

## Genes in model organisms
- Homo sapiens (human): TOMM70
- Mus musculus (house mouse): Tomm70a
- Drosophila melanogaster (fruit fly): Tom70
- Saccharomyces cerevisiae (budding yeast): TOM71, TOM70
- Rattus norvegicus (rat): Tomm70
- Danio rerio (zebrafish): tomm70
- Schizosaccharomyces pombe (fission yeast): tom70

## Cross-references
- COG: COG0457
- GO: 0015450 0030943
- TC: 3.A.8.1

## References
- Brix J et al. The mitochondrial import receptor Tom70: identification of a 25 kDa core domain with a specific binding site for preproteins. J Mol Biol 303:479-88 (2000) doi:10.1006/jmbi.2000.4120
- Suzuki H et al. Characterization of rat TOM70 as a receptor of the preprotein translocase of the mitochondrial outer membrane. J Cell Sci 115:1895-905 (2002)
